ZDHHC5, probable palmitoyltransferase ZDHHC5-like (Macaca mulatta)
============================================================

Lipid-related gene in the LIPID MAPS Proteome Database (LMP015033). Gene ID 704863.

Alternate names: probable palmitoyltransferase ZDHHC5-like; zinc finger, DHHC domain containing 5;
Map Location: chromosome:14